Methoxyflurane
Homo sapiens, Comparative Toxicogenomics Database, MeSH D008733

Interactions in context:
- CYP2A6 protein results in increased metabolism of Methoxyflurane (PMID 12464242, 7879937)
- CYP2B6 protein results in increased metabolism of Methoxyflurane (PMID 7879937)
- CYP2E1 protein results in increased metabolism of Methoxyflurane (PMID 7879937)
- CYP3A4 protein results in increased metabolism of Methoxyflurane (PMID 7879937)
- Methoxyflurane inhibits the reaction [gamma-Aminobutyric Acid results in increased activity of GABBR1 protein] (PMID 10683198)
- Methoxyflurane promotes the reaction [gamma-Aminobutyric Acid results in increased activity of [GABRA2 protein binds to GABRB1 protein]] (PMID 10683198)
- Methoxyflurane promotes the reaction [Glycine Agents results in increased activity of GLRA1 protein] (PMID 10683198)
